MNXR115564: ATP phosphohydrolase (polyamine-importing)

Reaction: H(+) (MNXM1) [side 1] + ADP (MNXM40333) [side 1] + polyamine macromolecule (MNXM77597) [side 1] + phosphate (MNXM9) [side 1] = ATP (MNXM3) [side 1] + polyamine macromolecule (MNXM77597) [side 2] + H2O (WATER) [side 1]
Mass and charge balanced. Transport between compartments.
Compounds:
- H(+) (MNXM1; mnx:PROTON), H, charge 1, SMILES [H+]
- ADP (MNXM40333; chebi:456216), C10H12N5O10P2, charge -3, SMILES NC1=NC=NC2=C1N=CN2[C@@H]1O[C@H](COP(=O)([O-])OP(=O)([O-])[O-])[C@@H](O)[C@H]1O
- polyamine macromolecule (MNXM77597; chebi:51349)
- phosphate (MNXM9; chebi:43474), HO4P, charge -2, SMILES [H]OP(=O)([O-])[O-]
- ATP (MNXM3; chebi:30616), C10H12N5O13P3, charge -4, SMILES NC1=NC=NC2=C1N=CN2[C@@H]1O[C@H](COP(=O)([O-])OP(=O)([O-])OP(=O)([O-])[O-])[C@@H](O)[C@H]1O
- H2O (WATER; mnx:WATER), H2O, charge 0, SMILES [H]O[H]
EC numbers: 3.6.3.31 (Transferred entry: 7.6.2.11); 7.6.2.11 (ABC-type polyamine transporter); 7.6.2.k

The same reaction in each source database:
- MetaCyc 3.6.3.31-RXN: a polyamine [outside] + H2O [inside] + ATP [inside] => a polyamine [inside] + phosphate [inside] + ADP [inside] + H+ [inside]
- ModelSEED rxn18664 (ATP phosphohydrolase (polyamine-importing); 3.6.3.31-RXN.ce; polyamine-transporting ATPase): H2O [inside] + ATP [inside] + Polyamines [outside] = ADP [inside] + Phosphate [inside] + H+ [inside] + Polyamines [inside]
